TORC2 serine/threonine protein kinase complex
Organism: Schizosaccharomyces pombe 972h-
Complex Portal accession: CPX-26513

Serine/threonine-protein kinase signalling complex required for responses to starvation and stress conditions.

Gene Ontology: TORC2 complex (GO:0031932); protein serine/threonine kinase activity (GO:0004674); TORC2 signaling (GO:0038203); cellular response to starvation (GO:0009267)

Components:
1. tor1 (Serine/threonine-protein kinase tor1, UniProt O14356)
2. pop3 (Target of rapamycin complex subunit wat1, UniProt O74184)
3. bit61 (Target of rapamycin complex 2 subunit bit61, UniProt O74547)
4. ste20 (Target of rapamycin complex 2 subunit ste20, UniProt Q09743)
5. sin1 (Target of rapamycin complex 2 subunit sin1, UniProt Q9P7Y9)

EC: 2.7.11.1
Rhea reactions: RHEA:46608, RHEA:17989
Evidence: biological system reconstruction evidence based on inference from background scientific knowledge used in manual assertion (ECO:0005547)
References: PMID 18076573, PMID 22645648, PMID 17261596